THAP11 (THAP domain containing 11)
Signalling relations curated in SPIKE. Organism: Homo sapiens.

- Interacts with: THAP11 [PMID 18585351]; THAP11 [PMID 18585351]; HDAC3 [PMID 18585351]; HCFC1 (Y2H) [PMID 18585351]